Organism: Drosophila melanogaster
Source: miRTarBase
Content: experimentally tested microRNA to target interactions; genes are those of the organism named

Repressed targets with strong evidence (4):
- sha (shavenoid): GFP reporter assay; PMID 23051640
- CrebA (Cyclic-AMP response element binding protein A): Luciferase reporter assay; PMID 15943864
- ttk (tramtrack): Luciferase reporter assay; PMID 15943864
- Mef2 (Myocyte enhancer factor 2): Immunoblot, Immunohistochemistry, In situ hybridization, Luciferase reporter assay, qRT-PCR; PMID 22899845

Tested and not found to be a functional target (1):
- ab (abrupt): Luciferase reporter assay; PMID 15943864

microRNA: dme-miR-92b-3p
